Emerging agents that target signaling pathways to eradicate colorectal cancer stem cells
Emerging agents that target signaling pathways to eradicate colorectal cancer stem cells. Valdenizia R. Silva, et al. Cancer Commun (Lond). 2021 Dec;41(12):1275-1313. PMC8696218, F4

The NF‐κB signaling pathway. In the canonical pathway, the inhibitory protein IκB inhibits the translocation of the p65/p50 and c‐Rel/p50 dimers to the cell nucleus. The ubiquitination of IκB and its subsequent degradation release these proteins to be translocated to the cell nucleus, leading to the activation of the target genes. In the non‐canonical pathway, NIK induces the ubiquitination of p100 and its subsequent processing by proteasomes in p52. Then, RelB/p52 is translocated to the cell nucleus to activate the target genes. Abbreviations: ABL, ABL proto‐oncogene 1, non‐receptor tyrosine kinase; BAFF, B cell‐activating factor; BCR, BCR activator of RhoGEF and GTPase; BMP‐2, bone morphogenetic protein‐2; CCL19, C‐C motif chemokine ligand 19; CIAP1, cellular inhibitor of apoptosis protein 1; ICAM1, intercellular adhesion molecule 1; IKK, inhibitor of NF‐κB kinase; IκB, inhibitor of NF‐κB; Kras, Kirsten rat sarcoma viral oncogene homolog; LPS, lipopolysaccharide; LTβR, lymphotoxin beta receptor; MMP9, matrix metalloproteinase 9; MYC, MYC proto‐oncogene, bHLH transcription factor; NF‐κB, nuclear factor kappa B; NIK, NF‐κB‐inducing kinase; RANK, receptor activator of NF‐κB; TERT, telomerase reverse transcriptase; TNF, tumor necrosis factor

Text mining of the figure suggests these Homo sapiens genes: MYC, CCND1, BMP2, TNF, MMP9, KRAS, LTBR, RELB, TERT, CCL19, ICAM1
Text mining of the figure suggests these Mus musculus genes: Myc, Ccnd1, Tnf, Mmp9, Kras, Ltbr, Relb, Tert, Ccl19, Icam1
